MNXR134935: 14-methyl-trans-hexa-dec-2-enoyl-ACP:NAD+ oxidoreductase (A-specific)

Reaction: NADH (MNXM10) + 14-methyl-trans-hexa-dec-2-enoyl-ACP (MNXM8024) = 14-methyl-hexa-decanoyl-ACP (MNXM8022) + NAD(+) (MNXM8)
Not balanced or not checked.
Compounds:
- NADH (MNXM10; chebi:57945), C21H27N7O14P2, charge -2, SMILES NC(=O)C1=CN([C@@H]2O[C@H](COP(=O)([O-])OP(=O)([O-])OC[C@H]3O[C@@H](N4C=NC5=C4N=CN=C5N)[C@H](O)[C@@H]3O)[C@@H](O)[C@H]2O)C=CC1
- 14-methyl-trans-hexa-dec-2-enoyl-ACP (MNXM8024; seedM:cpd11518)
- 14-methyl-hexa-decanoyl-ACP (MNXM8022; seedM:cpd11519)
- NAD(+) (MNXM8; chebi:57540), C21H26N7O14P2, charge -1, SMILES NC(=O)C1=CC=C[N+]([C@@H]2O[C@H](COP(=O)([O-])OP(=O)([O-])OC[C@H]3O[C@@H](N4C=NC5=C4N=CN=C5N)[C@H](O)[C@@H]3O)[C@@H](O)[C@H]2O)=C1
EC numbers: 1.3.1.0

The same reaction in each source database:
- ModelSEED rxn05438 (14-methyl-trans-hexa-dec-2-enoyl-ACP:NAD+ oxidoreductase (A-specific)): NADH + H+ + 14-methyl-trans-hexa-dec-2-enoyl-ACP = NAD + 14-methyl-hexa-decanoyl-ACP
